A compound

Properties:
Formula: C22H20O9
Exact mass: 428.1107
Mol weight: 428.39

Reactions:
Aklavinone + NADPH + H+ + Oxygen <=> this compound + NADP+ + H2O (R06683, EC 1.14.13.180)
this compound + dTDP-beta-L-daunosamine <=> Rhodomycin D + dTDP (R06684, EC 2.4.1.-)
this compound <=> epsilon-Rhodomycin T (R09336)

Pathways:
Biosynthesis of type II polyketide products (map01057)
Biosynthesis of secondary metabolites (map01110)

Classification:
Lipids > PK  Polyketides > PK13 Aromatic polyketides > PK1305 Anthracyclinones

The compound described above: epsilon-Rhodomycinone
KEGG compound C12425
Also called: Rhodomycinone

Cross-references:
CAS: 21288-60-8
PubChem: 582815
ChEBI: 75291
KNApSAcK: C00043491
J-GLOBAL: J16.250G
